# Tryptophan-rich sensory protein (gene TSPO, UniProt Q9RFC8, HMDBP12643); also called TSPO, Translocator protein TspO, TspO regulatory protein

Organism: Cereibacter sphaeroides
Specific function: May play a role in the transmembrane transport of tetrapyrroles and similar compounds, and thereby contribute to the regulation of tetrapyrrole biosynthesis (PubMed:10409680). Binds tetrapyrroles and promotes the photooxidative degradation of protoporphyrin IX (PubMed:23651039). Binds protoporphyrin IX, hemin, and coproporphyrin III, but does not bind delta-aminolevulinic acid (PubMed:23952237, PubMed:20541505, PubMed:25635101). Can bind bilirubin, curcumin, gossypol, retinoic acid, cholesterol and the benzodiazepine receptor agonist PK-11195 (in vitro) (PubMed:23952237, PubMed:25635101). Plays a role in the response to low oxygen levels and in the regulation of the biosynthesis of photosynthetic pigments (PubMed:7673149, PubMed:10409680, PubMed:10681549).
Domains: TspO_MBR (PF03073)

## Associated metabolites
Benzodiazepine

## Gene Ontology
Biological process: tetrapyrrole metabolic process
Cellular component: integral to membrane; plasma membrane
Molecular function: tetrapyrrole binding; lipid binding; identical protein binding

## References
PMID 10648776, PMID 7673149, PMID 10409680, PMID 10681549, PMID 23651039, PMID 20541505, PMID 25635101